Caption: In normal cells (left panel), the newly synthesized histone variant H2AX is predominantly incorporated into the chromatin, where it acts as a major component of DNA repair pathway. Following DNA damage, H2AX is rapidly phosphorylated (hereafter referred to as γ‐H2AX), γ‐H2AX foci forms at the damaged sites and participate in DNA repair, which allows cell survival. In situations of chronic oxidative stress (middle panel), associated with reduced activity of the redox sensors JUND or NRF2 (due to junD or nfe2l2 genetic inactivation, ageing, aggressive BC or following chemotherapy), H2AX degradation is increased in the nucleoplasm resulting in reduced H2AX content at chromatin. Indeed, ROS induce an enhanced interaction with the E3 ubiquitin ligase RNF168, which indirectly leads to poly‐ubiquitination of K119, followed by H2AX degradation by the proteasome. As a consequence, γ‐H2AX levels are also reduced, cells become more sensitive to DNA‐damaging agents and are prompted to die. Consistently, in TNBC (right panel), successive cycles of chemotherapy cause a persistent oxidative stress, which modulate NRF2 response and decrease H2AX and consequently γ‐H2AX levels. This response varies from one patient to another: some patients show a defective NRF2 activity with an efficient downregulation of H2AX following chemotherapy (major H2AX decrease), while some others show a mild or absent reduction in H2AX protein levels (minor H2AX decrease). Tumours with major H2AX decrease are significantly enriched in oxidative stress signatures, demonstrating the role of redox imbalance in that process. In this group of patients, the efficient downregulation of the H2AX protein following chemotherapy prevents DNA repair and enhances tumour cell death. Consistently, these patients survive better than the ones with minor H2AX decrease, the latter exhibiting resistance to treatment.
Paper: Chronic oxidative stress promotes H2AX protein degradation and enhances chemosensitivity in breast cancer patients. Tina Gruosso, et al. EMBO Mol Med. 2016 May;8(5):527-549. PMC5123617, F6
Pathway figure: Chronic oxidative stress promotes H2AX protein degradation and enhances chemosensitivity in breast cancer patients
